Cngb1 (MGI:MGI:2664102)
GO-CAM causal activity model. Organism: Mus musculus.

Annotated activities:
- Cngb1 has cyclic nucleotide-activated monoatomic ion channel activity [PMID 16980309]
- Cngb1 acts causally upstream of or within protein localization to organelle (primary input Cnga2) [PMID 16980309]
- Cngb1 acts causally upstream of or within photoreceptor cell outer segment organization (occurs in retinal rod cell; occurs in retina) [PMID 23178122]
- Cngb1 acts causally upstream of or within protein localization to organelle (primary input Cnga4) [PMID 16980309]
- Cngb1 acts causally upstream of or within phototransduction [PMID 15634774]
- Cngb1 acts causally upstream of or within sensory perception of smell [PMID 16980309]
- Cngb1 acts causally upstream of or within photoreceptor cell maintenance [PMID 15634774]
Other statements:
- Cngb1 (located in membrane (part of olfactory receptor cell)) [PMID 15634774]
- Cngb1 (located in photoreceptor outer segment (part of retina)) [PMID 22183407]